Reaction: 2 AH2 (MNXM1105763) + all-trans-zeaxanthin (MNXM1364630) + 2 O2 (MNXM735438) = 2 A (MNXM35) + all-trans-adonixanthin (MNXM3897) + 3 H2O (WATER)
Not balanced or not checked.
Compounds:
- AH2 (MNXM1105763; chebi:17499), H4*, charge 0, SMILES [H][*]([H])([H])[H]
- all-trans-zeaxanthin (MNXM1364630; chebi:27547), C40H56O2, charge 0, SMILES CC1=C(/C=C/C(C)=C/C=C/C(C)=C/C=C/C=C(C)/C=C/C=C(C)/C=C/C2=C(C)C[C@@H](O)CC2(C)C)C(C)(C)C[C@H](O)C1
- O2 (MNXM735438; chebi:15379), O2, charge 0, SMILES O=O
- A (MNXM35; chebi:13193), H4*, charge 0, SMILES [H][*]([H])([H])[H]
- all-trans-adonixanthin (MNXM3897; chebi:80217), C40H54O3, charge 0, SMILES CC1=C(/C=C/C(C)=C/C=C/C(C)=C/C=C/C=C(C)/C=C/C=C(C)/C=C/C2=C(C)C(=O)[C@@H](O)CC2(C)C)C(C)(C)C[C@H](O)C1
- H2O (WATER; mnx:WATER), H2O, charge 0, SMILES [H]O[H]

The same reaction in each source database:
- Rhea: all-trans-zeaxanthin + 2 AH2 + 2 O2 = all-trans-adonixanthin + 2 A + 3 H2O

Names: zeaxanthin 4-ketolase
EC numbers: 1.14.99.64 (zeaxanthin 4-ketolase)
Source identifiers: Rhea 56768
MetaNetX MNXR170785
